Curated chemical-gene interactions, Comparative Toxicogenomics Database
Organism: Rattus norvegicus

The compound affects the expression of mRNA:
- Apaf1, Arc, Atm, Bad, Bak1, Bax, Bcl10, Bcl2, Bcl2a1, Bcl2l10, Bcl2l11, Bcl2l2, Bid, Bik, Birc2, Birc5, Birc6, Bok, Casp1, Casp12, Casp14, Casp2, Casp3, Casp4, Casp6, Casp8, Casp9, Cd40, Cd70, Chek1, Chek2, Cidea, Cideb, Cradd, Dapk2, Dffa, Fadd, Faslg, Gadd45a, Hrk, Hus1, Lta, Ltb, Ltbr, Mdm2, NAIP1, Naip6, Naip5, Nol3, Ripk1, Rpa3, Tnfrsf11a, Tnfrsf1a, Tnfrsf1b, Tnfrsf25, Tnfrsf8, Tnfrsf9, Tnfsf10, Tnfsf11, Tnfsf12, Tnfsf13, Tnfsf8, Tnfsf9, Traf5, Traf6, Xiap (PMID 17497460)
- Adamts1, Ang, Angpt2, Fgf16, Fgfr4, Nos3, Pdgfra, Ptn, Serpinf1, Thbs1, Thbs3, Thbs4, Timp2, Tnf, Vegfa (PMID 16526316)
- Ptgs1, Ptgs2 (PMID 11961000)

The compound results in increased expression of mRNA:
- Chga, Csf3, Efna5, Fgf4, Flt1, Ifna1, Igf1, Kdr, Mdk, Msr1, Pdgfrb, Pecam1, S1pr1, Serpinb5, Sparc, Tek, Tgfa, Tgfb2, Tgfbr1, Tgfbr2, Thbs2, Tie1, Vcam1, Vegfc (PMID 16526316)
- Aldh1a1, Ca2, Spink1 (PMID 28138970)
- Aqp2, Avpr2 (PMID 17584643)
- Ptgs2, Ren (PMID 11135058)

The compound results in decreased expression of mRNA:
- Cdh5, Col18a1, Fgf2, Id1, Id3, Itga5, Pf4, Pgf (PMID 16526316)
- Bsnd, Clcnka (PMID 12759757)
- Gad1 (PMID 14596865)

The compound results in increased expression of protein:
- Aqp2 (PMID 17584643)
- Atp6v1b1 (PMID 17311909)
- Fos (PMID 10760498)
- Ptgs2 (PMID 11135058)
- Pth (PMID 15086907)
- Ren (PMID 7954537)
- Slc22a6 (PMID 12897087)

The compound results in decreased activity of protein:
- G6pd, Gsr, Pgd (PMID 26820767)
- Gabra4 (PMID 15613639)
- Hsd11b1 (PMID 11749789)
- Slc12a5 (PMID 18094240)

The compound affects the expression of protein:
- Ptgs1, Ptgs2 (PMID 11961000)
- Tgfb1 (PMID 18001696)

The compound affects the phosphorylation of protein:
- Akt1 (PMID 17497460)

The compound results in increased activity of protein:
- Ren (PMID 10604960)

The compound results in increased secretion of protein:
- Ren (PMID 8418022)

The compound affects the localization of protein:
- Slc26a4 (PMID 17311909)

Interactions in context:
- [the compound results in increased activity of ABCC2 protein] promotes the reaction [Glucose results in increased secretion of S-(2,4-dinitrophenyl)glutathione] (PMID 19782883)
- [the compound co-treated with Amiloride] results in increased expression of ATP6V1B1 protein (PMID 17311909)
- [Drinking Water deficiency co-treated with the compound co-treated with iodixanol] results in decreased expression of GCLM mRNA (PMID 29860548)
- [Drinking Water deficiency co-treated with the compound co-treated with Iohexol] results in decreased expression of GCLM mRNA (PMID 29860548)
- [Drinking Water deficiency co-treated with the compound co-treated with iodixanol] results in increased expression of HMGB1 protein (PMID 29860548)
- [Drinking Water deficiency co-treated with the compound co-treated with Iohexol] results in increased expression of HMGB1 protein (PMID 29860548)
- [Drinking Water deficiency co-treated with the compound co-treated with iodixanol] results in increased expression of HMOX1 mRNA (PMID 29860548)
- [Drinking Water deficiency co-treated with the compound co-treated with Iohexol] results in increased expression of HMOX1 mRNA (PMID 29860548)
- [Drinking Water deficiency co-treated with the compound co-treated with Iohexol] results in increased expression of NLRP3 protein (PMID 29860548)
- [Drinking Water deficiency co-treated with the compound co-treated with Iohexol] results in decreased expression of NQO1 mRNA (PMID 29860548)
- [Drinking Water deficiency co-treated with the compound co-treated with iodixanol] results in increased expression of PINK1 protein (PMID 29860548)
- [Drinking Water deficiency co-treated with the compound co-treated with iodixanol] results in increased expression of PRKN protein (PMID 29860548)
- [the compound results in increased expression of PTGS2 mRNA] which results in increased abundance of Prostaglandins (PMID 11703585)
- [rofecoxib results in decreased activity of PTGS2 protein] inhibits the reaction [the compound results in increased abundance of Prostaglandins] (PMID 11703585)
- NPS R-467 inhibits the reaction [the compound results in increased expression of PTH protein] (PMID 15086907)
- [the compound results in decreased activity of SLC12A2 protein] affects the reaction [Thioctic Acid inhibits the reaction [Ammonia results in increased secretion of S100B protein]] (PMID 23880158)
- [the compound results in decreased activity of SLC12A2 protein] inhibits the reaction [Ammonia results in increased secretion of S100B protein] (PMID 23880158)
- [the compound results in decreased activity of SLC12A2 protein] promotes the reaction [Thioctic Acid results in decreased activity of Ammonia] (PMID 23880158)
- [the compound results in decreased activity of SLC12A2 protein] which results in decreased susceptibility to Ammonia (PMID 23880158)
- [the compound results in decreased activity of SLC12A2 protein] which results in increased activity of Ammonia (PMID 23880158)
- the compound inhibits the reaction [SLC22A19 protein affects the transport of estrone sulfate] (PMID 16079298)
- the compound inhibits the reaction [SLC22A8 protein results in increased uptake of estrone sulfate] (PMID 10224140)
- [the compound co-treated with Amiloride] affects the localization of SLC26A4 protein (PMID 17311909)
- [Drinking Water deficiency co-treated with the compound] results in increased expression of SQSTM1 protein (PMID 29860548)
- iodixanol inhibits the reaction [[Drinking Water deficiency co-treated with the compound] results in increased expression of SQSTM1 protein] (PMID 29860548)
- Iohexol inhibits the reaction [[Drinking Water deficiency co-treated with the compound] results in increased expression of SQSTM1 protein] (PMID 29860548)

Effects on cell and tissue processes:
- [Drinking Water deficiency co-treated with the compound co-treated with iodixanol] results in increased apoptotic process, in Kidney Tubules (PMID 29860548)
- [Drinking Water deficiency co-treated with the compound co-treated with Iohexol] results in increased apoptotic process, in Kidney Tubules (PMID 29860548)
- [Drinking Water deficiency co-treated with the compound co-treated with iodixanol] results in increased autophagosome organization, in Kidney Tubules, Epithelial Cells (PMID 29860548)
- [Drinking Water deficiency co-treated with the compound co-treated with Iohexol] results in increased autophagosome organization, in Kidney Tubules, Epithelial Cells (PMID 29860548)
- [Drinking Water deficiency co-treated with the compound] results in increased autophagy of mitochondrion, in Kidney Tubules (PMID 29860548)
- iodixanol promotes the reaction [[Drinking Water deficiency co-treated with the compound] results in increased autophagy of mitochondrion], in Kidney Tubules (PMID 29860548)
- Iohexol promotes the reaction [[Drinking Water deficiency co-treated with the compound] results in increased autophagy of mitochondrion], in Kidney Tubules (PMID 29860548)
- the compound results in decreased chloride ion homeostasis, in Urine (PMID 31377058)
- [the compound results in decreased chloride ion homeostasis] which results in increased abundance of Chlorine, in Urine (PMID 31377058)
- [Drinking Water deficiency co-treated with the compound co-treated with Iohexol] affects creatinine metabolic process, in Serum (PMID 29860548)
- [Niclosamide affects excretion] which results in decreased abundance of the compound, in Urine (PMID 38280639)
- the compound results in decreased glomerular filtration, in Kidney Glomerulus (PMID 8818996)
- the compound inhibits the reaction [Propofol results in increased inhibitory postsynaptic potential], in Solitary Nucleus, Neurons (PMID 19559683)
- [Drinking Water deficiency co-treated with the compound co-treated with iodixanol] results in increased lipid catabolic process, in Kidney (PMID 29860548)
- [Drinking Water deficiency co-treated with the compound co-treated with Iohexol] results in increased lipid catabolic process, in Kidney (PMID 29860548)
- [Drinking Water deficiency co-treated with the compound co-treated with iodixanol] results in increased mitochondrial DNA replication, in Plasma (PMID 29860548)
- [Drinking Water deficiency co-treated with the compound co-treated with Iohexol] results in increased mitochondrial DNA replication, in Plasma (PMID 29860548)
- [Drinking Water deficiency co-treated with the compound co-treated with Iohexol] results in decreased mitochondrion organization, in Kidney Tubules, Epithelial Cells (PMID 29860548)
- the compound inhibits the reaction [[thallium sulfate results in increased abundance of Thallium] which affects mitochondrion organization], in Loop of Henle, Mitochondria (PMID 39361050)
- the compound inhibits the reaction [[thallium sulfate results in increased abundance of Thallium] which affects necrotic cell death], in Loop of Henle (PMID 39361050)
- the compound results in increased pH reduction, in Urine (PMID 31377058)
- the compound inhibits the reaction [Ammonia results in increased positive regulation of glutamate secretion], in Astrocytes, Cell Line, Tumor (PMID 26318273)
- the compound inhibits the reaction [Ammonia results in decreased positive regulation of L-glutamate import across plasma membrane], in Astrocytes, Cell Line, Tumor (PMID 26318273)
- the compound results in increased positive regulation of renal sodium excretion, in Urine (PMID 31377058)
- the compound promotes the reaction [1,3,5,6-tetrahydroxyxanthone results in increased positive regulation of urine volume], in Urine (PMID 31377058)
- the compound results in increased positive regulation of urine volume, in Urine (PMID 2558758, 31377058)
- the compound results in increased positive regulation of urine volume, in Kidney (PMID 11703585, 8818996)
- the compound results in increased positive regulation of urine volume, in Urinary Tract (PMID 12482748, 8261690)
- [Indomethacin co-treated with furegrelate] promotes the reaction [the compound results in increased positive regulation of urine volume], in Urinary Tract (PMID 8261690)
- rofecoxib inhibits the reaction [the compound results in increased positive regulation of urine volume], in Kidney (PMID 11703585)
- the compound inhibits the reaction [[[thallium sulfate results in increased abundance of Thallium] which results in increased reactive oxygen species metabolic process] which results in increased abundance of Reactive Oxygen Species], in Loop of Henle, Mitochondria (PMID 39361050)
- the compound results in increased renal potassium excretion, in Urine (PMID 31377058)
- the compound results in increased renal sodium excretion, in Urine (PMID 1350673)
- the compound results in increased renal sodium excretion, in Urinary Tract (PMID 3774022, 6587655)
- [Hydrochlorothiazide co-treated with tizolemide] promotes the reaction [the compound results in increased renal sodium excretion], in Urinary Tract (PMID 3774022)
- Indomethacin inhibits the reaction [the compound results in increased renal sodium excretion], in Urinary Tract (PMID 6587655)
- Phentolamine inhibits the reaction [the compound results in increased renal sodium excretion], in Urine (PMID 1350673)
- [Triamterene co-treated with Amiloride] promotes the reaction [the compound results in increased renal sodium excretion], in Urinary Tract (PMID 3774022)
- [[Gentamicins affects xenobiotic export from cell] which affects renal tubular secretion] which affects the secretion of the compound, in Kidney, Urine (PMID 29460972)
- [Drinking Water deficiency co-treated with the compound] results in decreased superoxide dismutase activity, in Kidney (PMID 29860548)
- iodixanol promotes the reaction [[Drinking Water deficiency co-treated with the compound] results in decreased superoxide dismutase activity], in Kidney (PMID 29860548)
- Iohexol promotes the reaction [[Drinking Water deficiency co-treated with the compound] results in decreased superoxide dismutase activity], in Kidney (PMID 29860548)
- the compound results in increased vasodilation, in Kidney (PMID 8261690)

Compound: Furosemide (MeSH D005665)
